Personalized Dual Antiplatelet Therapy in Acute Coronary Syndromes: Striking a Balance Between Bleeding and Thrombosis
Personalized Dual Antiplatelet Therapy in Acute Coronary Syndromes: Striking a Balance Between Bleeding and Thrombosis. Jonathan Shpigelman, et al. Curr Cardiol Rep. 2023;25(7):693-710. PMC10307718, F2

Metabolism of the thienopyridines. Clopidogrel is a prodrug, most of which (~ 85%) is inactivated by hepatic esterases (namely CES1), with the remainder undergoing oxidative bioactivation in two sequential steps catalyzed by multiple CYPs. Prasugrel is a prodrug that is activated in a two-step pathway catalyzed by intestinal esterases (namely CES2) and multiple CYPs respectively. Polymorphisms shown in red decrease drug exposure; those in green increase drug exposure. Despite CYP2C19 being involved in the bioactivation of both prodrugs, polymorphisms of the enzyme appear to have negligible effect on prasugrel’s efficacy (indicated by dotted lines). CES1, carboxylesterase-1; CES2, carboxylesterase-2; CYPs, cytochrome P450 enzymes
